# DINNENY_END-RADIAL_FE-DEPRIVATION_DN

Organism: Arabidopsis thaliana
Source: PlantGSEA

Significant down-regulation in  END of radial  in response to iron-deprivation (Table S2 PubmedID:18436742)

Little is known about the way developmental cues affect how cells interpret their environment. We characterized the transcriptional response to high salinity of different cell layers and developmental stages of the Arabidopsis root and found that transcriptional responses are highly constrained by developmental parameters. These transcriptional changes lead to the differential regulation of specific biological functions in subsets of cell layers, several of which correspond to observable physiological changes. We showed that known stress pathways primarily control semiubiquitous responses and used mutants that disrupt epidermal patterning to reveal cell-layer¨Cspecific and inter¨Ccell-layer effects. By performing a similar analysis using iron deprivation, we identified common cell-type¨Cspecific stress responses and revealed the crucial role the environment plays in defining the transcriptional outcome of cell-fate decisions

Genes (286):
AAE14, AAP2, ABCF1, ABCF5, ABCG12, ABCG15, ACC1, ACO3, ACR7, ACS2, ADR1-L1, ADT5, AGC2-1, AGT3, AO1, APR1, ARIA, AT1G04660, AT1G06550, AT1G06640, AT1G08670, AT1G11360, AT1G11930, AT1G15430, AT1G17145,
AT1G18740, AT1G20380, AT1G22440, AT1G22930, AT1G23390, AT1G23710, AT1G30700, AT1G31130, AT1G32360, AT1G32700, AT1G34750, AT1G35350, AT1G49580, AT1G54540, AT1G54730, AT1G56660, AT1G61240, AT1G65690, AT1G67060, AT1G67310, AT1G71710, AT1G72820, AT1G74450, AT1G75900, AT1G76210,
AT1G80380, AT2G02370, AT2G04520, AT2G07180, AT2G11910, AT2G16900, AT2G17990, AT2G20010, AT2G22620, AT2G22660, AT2G24240, AT2G24550, AT2G30740, AT2G31810, AT2G32170, AT2G34310, AT2G38370, AT2G38800, AT2G39360, AT2G43535, AT2G44120, AT2G44500, AT2G45810, AT3G06760, AT3G07030,
AT3G16940, AT3G19100, AT3G23080, AT3G25190, AT3G26890, AT3G27110, AT3G28450, AT3G30390, AT3G49490, AT3G50190, AT3G51370, AT3G53670, AT3G54290, AT3G57880, AT3G62260, AT4G01610, AT4G11380, AT4G13530, AT4G16240, AT4G17483, AT4G17800, AT4G19160, AT4G19865, AT4G20830, AT4G20860,
AT4G21620, AT4G23670, AT4G25390, AT4G29020, AT4G33420, AT4G33910, AT4G36430, AT4G38490, AT5G01870, AT5G03380, AT5G08240, AT5G09880, AT5G10160, AT5G10740, AT5G10960, AT5G11230, AT5G12010, AT5G15870, AT5G19290, AT5G19900, AT5G24890, AT5G26280, AT5G35380, AT5G40270, AT5G45410,
AT5G45670, AT5G47070, AT5G47530, AT5G48480, AT5G54540, AT5G57480, AT5G63620, AT5G67340, ATERDJ3A, ATG8C, B70, BGAL4, BT2, BT5, CAD5, CAD9, CAT3, CBSX3, CCT1, CEN2, CER3, CESA2, CI51, CIP1, CIP8,
CIPK7, CMPG1, CP12-1, CP5, CPK30, CPK32, CRK3, CRLK2, CSLA02, CSP3, CXIP4, CYP705A1, CYP77B1, CYP81F4, CYSC1, CZF1, D-CDES, DEG9, DER2.1, DJ1A, DR4, EBS5, ECT2, EDF3, EML1,
ERD6, ERDL6, ERF2, ERF73, EXO70B1, EXO70B2, EXO70F1, EXO70H8, FC1, FD3, FER1, FH8, FLS3, FSD1, FTSH1, GAT1_2.1, GGH1, GLT1, GPAT8, GSO2, GTE7, HAB2, HD1, HDR, HGO,
HKL1, HSFA7A, IAA9, IGMT5, IPP1, IVD, J3, JAL33, JR1, KING1, KTI1, LCBK1, LP1, LTP2, LTP3, LTPG1, LUP2, LYK5, MAC3B, MAP70-5, MAPKKK14, MAPKKK17, MBD10, MEMB12, MLP328,
MLP329, MLP34, MSRB6, MT1C, MYB7, MYC3, NAC041, NET4B, NIA2, NPR1, NRAMP1, OXP1, PAD4, PAP2, PAPP2C, PCK1, PDF1, PEX13, PGDH, PGI1, PLDALPHA1, PLDBETA1, PRT6, PUM5, PYK10,
QPT, RAP2.4, RBL4, RD22, RDUF1, RDUF2, RPL18AA, RPN1A, RWP1, SCAB1, SCL14, SCL5, SHM7, SKIP, SKIP6, SLAH2, SOUL-1, SPA1, SPL1, SVB, SVL3, SYP122, SZF1, TED4, TPS10,
TPS11, TPS9, TTA2, U2AF35B, UGE3, UGT73B1, UGT74B1, UREG, XBAT31, XIG, XYL4

Authors: Liming Lai and Xijin Ge
Collection: Literature
